Curated chemical-gene interactions, Comparative Toxicogenomics Database (part 78 of 110)
Organism: Homo sapiens

- [NOG protein co-treated with p-Chloromercuribenzoic Acid co-treated with the compound co-treated with 4-(5-benzo(1,3)dioxol-5-yl-4-pyridin-2-yl-1H-imidazol-2-yl)benzamide] results in decreased expression of TMEM231 mRNA (PMID 27188386)
- [NOG protein co-treated with p-Chloromercuribenzoic Acid co-treated with the compound co-treated with 4-(5-benzo(1,3)dioxol-5-yl-4-pyridin-2-yl-1H-imidazol-2-yl)benzamide] results in decreased expression of TMEM35A mRNA (PMID 27188386)
- [NOG protein co-treated with p-Chloromercuribenzoic Acid co-treated with the compound co-treated with 4-(5-benzo(1,3)dioxol-5-yl-4-pyridin-2-yl-1H-imidazol-2-yl)benzamide] results in decreased expression of TMEM74 mRNA (PMID 27188386)
- [NOG protein co-treated with p-Chloromercuribenzoic Acid co-treated with the compound co-treated with 4-(5-benzo(1,3)dioxol-5-yl-4-pyridin-2-yl-1H-imidazol-2-yl)benzamide] results in decreased expression of TMTC4 mRNA (PMID 27188386)
- [NOG protein co-treated with p-Chloromercuribenzoic Acid co-treated with the compound co-treated with 4-(5-benzo(1,3)dioxol-5-yl-4-pyridin-2-yl-1H-imidazol-2-yl)benzamide] results in decreased expression of TNFRSF19 mRNA (PMID 27188386)
- [NOG protein co-treated with p-Chloromercuribenzoic Acid co-treated with the compound co-treated with 4-(5-benzo(1,3)dioxol-5-yl-4-pyridin-2-yl-1H-imidazol-2-yl)benzamide] results in decreased expression of TOB1-AS1 mRNA (PMID 27188386)
- [NOG protein co-treated with p-Chloromercuribenzoic Acid co-treated with the compound co-treated with 4-(5-benzo(1,3)dioxol-5-yl-4-pyridin-2-yl-1H-imidazol-2-yl)benzamide] results in decreased expression of TOLLIP-DT mRNA (PMID 27188386)
- [NOG protein co-treated with p-Chloromercuribenzoic Acid co-treated with the compound co-treated with 4-(5-benzo(1,3)dioxol-5-yl-4-pyridin-2-yl-1H-imidazol-2-yl)benzamide] results in decreased expression of TPBG mRNA (PMID 27188386)
- [NOG protein co-treated with p-Chloromercuribenzoic Acid co-treated with the compound co-treated with 4-(5-benzo(1,3)dioxol-5-yl-4-pyridin-2-yl-1H-imidazol-2-yl)benzamide] results in decreased expression of TRAPPC11 mRNA (PMID 27188386)
- [NOG protein co-treated with p-Chloromercuribenzoic Acid co-treated with the compound co-treated with 4-(5-benzo(1,3)dioxol-5-yl-4-pyridin-2-yl-1H-imidazol-2-yl)benzamide] results in decreased expression of TRMT1L mRNA (PMID 27188386)
- [NOG protein co-treated with p-Chloromercuribenzoic Acid co-treated with the compound co-treated with 4-(5-benzo(1,3)dioxol-5-yl-4-pyridin-2-yl-1H-imidazol-2-yl)benzamide] results in decreased expression of TRPC4 mRNA (PMID 27188386)
- [NOG protein co-treated with p-Chloromercuribenzoic Acid co-treated with the compound co-treated with 4-(5-benzo(1,3)dioxol-5-yl-4-pyridin-2-yl-1H-imidazol-2-yl)benzamide] results in decreased expression of TSC2 mRNA (PMID 27188386)
- [NOG protein co-treated with p-Chloromercuribenzoic Acid co-treated with the compound co-treated with 4-(5-benzo(1,3)dioxol-5-yl-4-pyridin-2-yl-1H-imidazol-2-yl)benzamide] results in decreased expression of TTYH1 mRNA (PMID 27188386)
- [NOG protein co-treated with p-Chloromercuribenzoic Acid co-treated with the compound co-treated with 4-(5-benzo(1,3)dioxol-5-yl-4-pyridin-2-yl-1H-imidazol-2-yl)benzamide] results in decreased expression of TWIST2 mRNA (PMID 27188386)
- [NOG protein co-treated with p-Chloromercuribenzoic Acid co-treated with the compound co-treated with 4-(5-benzo(1,3)dioxol-5-yl-4-pyridin-2-yl-1H-imidazol-2-yl)benzamide] results in decreased expression of UBE2J1 mRNA (PMID 27188386)
- [NOG protein co-treated with p-Chloromercuribenzoic Acid co-treated with the compound co-treated with 4-(5-benzo(1,3)dioxol-5-yl-4-pyridin-2-yl-1H-imidazol-2-yl)benzamide] results in decreased expression of ULK2 mRNA (PMID 27188386)
- [NOG protein co-treated with p-Chloromercuribenzoic Acid co-treated with the compound co-treated with 4-(5-benzo(1,3)dioxol-5-yl-4-pyridin-2-yl-1H-imidazol-2-yl)benzamide] results in decreased expression of UPK1A mRNA (PMID 27188386)
- [NOG protein co-treated with p-Chloromercuribenzoic Acid co-treated with the compound co-treated with 4-(5-benzo(1,3)dioxol-5-yl-4-pyridin-2-yl-1H-imidazol-2-yl)benzamide] results in decreased expression of VCAM1 mRNA (PMID 27188386)
- [NOG protein co-treated with p-Chloromercuribenzoic Acid co-treated with the compound co-treated with 4-(5-benzo(1,3)dioxol-5-yl-4-pyridin-2-yl-1H-imidazol-2-yl)benzamide] results in decreased expression of VTI1A mRNA (PMID 27188386)
- [NOG protein co-treated with p-Chloromercuribenzoic Acid co-treated with the compound co-treated with 4-(5-benzo(1,3)dioxol-5-yl-4-pyridin-2-yl-1H-imidazol-2-yl)benzamide] results in decreased expression of WIF1 mRNA (PMID 27188386)
- [NOG protein co-treated with p-Chloromercuribenzoic Acid co-treated with the compound co-treated with 4-(5-benzo(1,3)dioxol-5-yl-4-pyridin-2-yl-1H-imidazol-2-yl)benzamide] results in decreased expression of WNT5B mRNA (PMID 27188386)
- [NOG protein co-treated with p-Chloromercuribenzoic Acid co-treated with the compound co-treated with 4-(5-benzo(1,3)dioxol-5-yl-4-pyridin-2-yl-1H-imidazol-2-yl)benzamide] results in decreased expression of WSCD1 mRNA (PMID 27188386)
- [NOG protein co-treated with p-Chloromercuribenzoic Acid co-treated with the compound co-treated with 4-(5-benzo(1,3)dioxol-5-yl-4-pyridin-2-yl-1H-imidazol-2-yl)benzamide] results in decreased expression of XPNPEP3 mRNA (PMID 27188386)
- [NOG protein co-treated with p-Chloromercuribenzoic Acid co-treated with the compound co-treated with 4-(5-benzo(1,3)dioxol-5-yl-4-pyridin-2-yl-1H-imidazol-2-yl)benzamide] results in decreased expression of ZBTB16 mRNA (PMID 27188386)
- [NOG protein co-treated with p-Chloromercuribenzoic Acid co-treated with the compound co-treated with 4-(5-benzo(1,3)dioxol-5-yl-4-pyridin-2-yl-1H-imidazol-2-yl)benzamide] results in decreased expression of ZDHHC2 mRNA (PMID 27188386)
- [NOG protein co-treated with p-Chloromercuribenzoic Acid co-treated with the compound co-treated with 4-(5-benzo(1,3)dioxol-5-yl-4-pyridin-2-yl-1H-imidazol-2-yl)benzamide] results in decreased expression of ZEB2 mRNA (PMID 27188386)
- [NOG protein co-treated with p-Chloromercuribenzoic Acid co-treated with the compound co-treated with 4-(5-benzo(1,3)dioxol-5-yl-4-pyridin-2-yl-1H-imidazol-2-yl)benzamide] results in decreased expression of ZFP14 mRNA (PMID 27188386)
- [NOG protein co-treated with p-Chloromercuribenzoic Acid co-treated with the compound co-treated with 4-(5-benzo(1,3)dioxol-5-yl-4-pyridin-2-yl-1H-imidazol-2-yl)benzamide] results in decreased expression of ZFPM2 mRNA (PMID 27188386)
- [NOG protein co-treated with p-Chloromercuribenzoic Acid co-treated with the compound co-treated with 4-(5-benzo(1,3)dioxol-5-yl-4-pyridin-2-yl-1H-imidazol-2-yl)benzamide] results in decreased expression of ZFR2 mRNA (PMID 27188386)
- [NOG protein co-treated with p-Chloromercuribenzoic Acid co-treated with the compound co-treated with 4-(5-benzo(1,3)dioxol-5-yl-4-pyridin-2-yl-1H-imidazol-2-yl)benzamide] results in decreased expression of ZHX1 mRNA (PMID 27188386)
- [NOG protein co-treated with p-Chloromercuribenzoic Acid co-treated with the compound co-treated with 4-(5-benzo(1,3)dioxol-5-yl-4-pyridin-2-yl-1H-imidazol-2-yl)benzamide] results in decreased expression of ZIC1 mRNA (PMID 27188386)
- [NOG protein co-treated with p-Chloromercuribenzoic Acid co-treated with the compound co-treated with 4-(5-benzo(1,3)dioxol-5-yl-4-pyridin-2-yl-1H-imidazol-2-yl)benzamide] results in decreased expression of ZIC5 mRNA (PMID 27188386)
- [NOG protein co-treated with p-Chloromercuribenzoic Acid co-treated with the compound co-treated with 4-(5-benzo(1,3)dioxol-5-yl-4-pyridin-2-yl-1H-imidazol-2-yl)benzamide] results in decreased expression of ZNF174 mRNA (PMID 27188386)
- [NOG protein co-treated with p-Chloromercuribenzoic Acid co-treated with the compound co-treated with 4-(5-benzo(1,3)dioxol-5-yl-4-pyridin-2-yl-1H-imidazol-2-yl)benzamide] results in decreased expression of ZNF214 mRNA (PMID 27188386)
- [NOG protein co-treated with p-Chloromercuribenzoic Acid co-treated with the compound co-treated with 4-(5-benzo(1,3)dioxol-5-yl-4-pyridin-2-yl-1H-imidazol-2-yl)benzamide] results in decreased expression of ZNF287 mRNA (PMID 27188386)
- [NOG protein co-treated with p-Chloromercuribenzoic Acid co-treated with the compound co-treated with 4-(5-benzo(1,3)dioxol-5-yl-4-pyridin-2-yl-1H-imidazol-2-yl)benzamide] results in decreased expression of ZNF382 mRNA (PMID 27188386)
- [NOG protein co-treated with p-Chloromercuribenzoic Acid co-treated with the compound co-treated with 4-(5-benzo(1,3)dioxol-5-yl-4-pyridin-2-yl-1H-imidazol-2-yl)benzamide] results in decreased expression of ZNF385B mRNA (PMID 27188386)
- [NOG protein co-treated with p-Chloromercuribenzoic Acid co-treated with the compound co-treated with 4-(5-benzo(1,3)dioxol-5-yl-4-pyridin-2-yl-1H-imidazol-2-yl)benzamide] results in decreased expression of ZNF385D mRNA (PMID 27188386)
- [NOG protein co-treated with p-Chloromercuribenzoic Acid co-treated with the compound co-treated with 4-(5-benzo(1,3)dioxol-5-yl-4-pyridin-2-yl-1H-imidazol-2-yl)benzamide] results in decreased expression of ZNF436-AS1 mRNA (PMID 27188386)
- [NOG protein co-treated with p-Chloromercuribenzoic Acid co-treated with the compound co-treated with 4-(5-benzo(1,3)dioxol-5-yl-4-pyridin-2-yl-1H-imidazol-2-yl)benzamide] results in decreased expression of ZNF521 mRNA (PMID 27188386)
- [NOG protein co-treated with p-Chloromercuribenzoic Acid co-treated with the compound co-treated with 4-(5-benzo(1,3)dioxol-5-yl-4-pyridin-2-yl-1H-imidazol-2-yl)benzamide] results in decreased expression of ZNF599 mRNA (PMID 27188386)
- [NOG protein co-treated with p-Chloromercuribenzoic Acid co-treated with the compound co-treated with 4-(5-benzo(1,3)dioxol-5-yl-4-pyridin-2-yl-1H-imidazol-2-yl)benzamide] results in decreased expression of ZNF704 mRNA (PMID 27188386)
- [NOG protein co-treated with p-Chloromercuribenzoic Acid co-treated with the compound co-treated with 4-(5-benzo(1,3)dioxol-5-yl-4-pyridin-2-yl-1H-imidazol-2-yl)benzamide] results in decreased expression of ZSCAN12 mRNA (PMID 27188386)
- [NOG protein co-treated with p-Chloromercuribenzoic Acid co-treated with the compound co-treated with 4-(5-benzo(1,3)dioxol-5-yl-4-pyridin-2-yl-1H-imidazol-2-yl)benzamide] results in decreased expression of ZSCAN31 mRNA (PMID 27188386)
- [NOG protein co-treated with p-Chloromercuribenzoic Acid co-treated with the compound co-treated with 4-(5-benzo(1,3)dioxol-5-yl-4-pyridin-2-yl-1H-imidazol-2-yl)benzamide] results in increased expression of NOL3 mRNA (PMID 27188386)
- [NOG protein co-treated with p-Chloromercuribenzoic Acid co-treated with the compound co-treated with 4-(5-benzo(1,3)dioxol-5-yl-4-pyridin-2-yl-1H-imidazol-2-yl)benzamide] results in increased expression of NQO1 mRNA (PMID 27188386)
- [NOG protein co-treated with p-Chloromercuribenzoic Acid co-treated with the compound co-treated with 4-(5-benzo(1,3)dioxol-5-yl-4-pyridin-2-yl-1H-imidazol-2-yl)benzamide] results in increased expression of NXPE3 mRNA (PMID 27188386)
- [NOG protein co-treated with p-Chloromercuribenzoic Acid co-treated with the compound co-treated with 4-(5-benzo(1,3)dioxol-5-yl-4-pyridin-2-yl-1H-imidazol-2-yl)benzamide] results in increased expression of OVOL1 mRNA (PMID 27188386)
- [NOG protein co-treated with p-Chloromercuribenzoic Acid co-treated with the compound co-treated with 4-(5-benzo(1,3)dioxol-5-yl-4-pyridin-2-yl-1H-imidazol-2-yl)benzamide] results in increased expression of PALLD mRNA (PMID 27188386)
- [NOG protein co-treated with p-Chloromercuribenzoic Acid co-treated with the compound co-treated with 4-(5-benzo(1,3)dioxol-5-yl-4-pyridin-2-yl-1H-imidazol-2-yl)benzamide] results in increased expression of PANX2 mRNA (PMID 27188386)
- [NOG protein co-treated with p-Chloromercuribenzoic Acid co-treated with the compound co-treated with 4-(5-benzo(1,3)dioxol-5-yl-4-pyridin-2-yl-1H-imidazol-2-yl)benzamide] results in increased expression of PAX7 mRNA (PMID 27188386)
- [NOG protein co-treated with p-Chloromercuribenzoic Acid co-treated with the compound co-treated with 4-(5-benzo(1,3)dioxol-5-yl-4-pyridin-2-yl-1H-imidazol-2-yl)benzamide] results in increased expression of PCDHB7 mRNA (PMID 27188386)
- [NOG protein co-treated with p-Chloromercuribenzoic Acid co-treated with the compound co-treated with 4-(5-benzo(1,3)dioxol-5-yl-4-pyridin-2-yl-1H-imidazol-2-yl)benzamide] results in increased expression of PELO mRNA (PMID 27188386)
- [NOG protein co-treated with p-Chloromercuribenzoic Acid co-treated with the compound co-treated with 4-(5-benzo(1,3)dioxol-5-yl-4-pyridin-2-yl-1H-imidazol-2-yl)benzamide] results in increased expression of PERP mRNA (PMID 27188386)
- [NOG protein co-treated with p-Chloromercuribenzoic Acid co-treated with the compound co-treated with 4-(5-benzo(1,3)dioxol-5-yl-4-pyridin-2-yl-1H-imidazol-2-yl)benzamide] results in increased expression of PHLDA2 mRNA (PMID 27188386)
- [NOG protein co-treated with p-Chloromercuribenzoic Acid co-treated with the compound co-treated with 4-(5-benzo(1,3)dioxol-5-yl-4-pyridin-2-yl-1H-imidazol-2-yl)benzamide] results in increased expression of PIR mRNA (PMID 27188386)
- [NOG protein co-treated with p-Chloromercuribenzoic Acid co-treated with the compound co-treated with 4-(5-benzo(1,3)dioxol-5-yl-4-pyridin-2-yl-1H-imidazol-2-yl)benzamide] results in increased expression of PKD1L2 mRNA (PMID 27188386)
- [NOG protein co-treated with p-Chloromercuribenzoic Acid co-treated with the compound co-treated with 4-(5-benzo(1,3)dioxol-5-yl-4-pyridin-2-yl-1H-imidazol-2-yl)benzamide] results in increased expression of PKP2 mRNA (PMID 27188386)
- [NOG protein co-treated with p-Chloromercuribenzoic Acid co-treated with the compound co-treated with 4-(5-benzo(1,3)dioxol-5-yl-4-pyridin-2-yl-1H-imidazol-2-yl)benzamide] results in increased expression of PLA2G4A mRNA (PMID 27188386)
- [NOG protein co-treated with p-Chloromercuribenzoic Acid co-treated with the compound co-treated with 4-(5-benzo(1,3)dioxol-5-yl-4-pyridin-2-yl-1H-imidazol-2-yl)benzamide] results in increased expression of PLK2 mRNA (PMID 27188386)
- [NOG protein co-treated with p-Chloromercuribenzoic Acid co-treated with the compound co-treated with 4-(5-benzo(1,3)dioxol-5-yl-4-pyridin-2-yl-1H-imidazol-2-yl)benzamide] results in increased expression of PMAIP1 mRNA (PMID 27188386)
- [NOG protein co-treated with p-Chloromercuribenzoic Acid co-treated with the compound co-treated with 4-(5-benzo(1,3)dioxol-5-yl-4-pyridin-2-yl-1H-imidazol-2-yl)benzamide] results in increased expression of PPM1D mRNA (PMID 27188386)
- [NOG protein co-treated with p-Chloromercuribenzoic Acid co-treated with the compound co-treated with 4-(5-benzo(1,3)dioxol-5-yl-4-pyridin-2-yl-1H-imidazol-2-yl)benzamide] results in increased expression of PPP1R15A mRNA (PMID 27188386)
- [NOG protein co-treated with p-Chloromercuribenzoic Acid co-treated with the compound co-treated with 4-(5-benzo(1,3)dioxol-5-yl-4-pyridin-2-yl-1H-imidazol-2-yl)benzamide] results in increased expression of PRDM1 mRNA (PMID 27188386)
- [NOG protein co-treated with p-Chloromercuribenzoic Acid co-treated with the compound co-treated with 4-(5-benzo(1,3)dioxol-5-yl-4-pyridin-2-yl-1H-imidazol-2-yl)benzamide] results in increased expression of PRDM5 mRNA (PMID 27188386)
- [NOG protein co-treated with p-Chloromercuribenzoic Acid co-treated with the compound co-treated with 4-(5-benzo(1,3)dioxol-5-yl-4-pyridin-2-yl-1H-imidazol-2-yl)benzamide] results in increased expression of PRDX1 mRNA (PMID 27188386)
- [NOG protein co-treated with p-Chloromercuribenzoic Acid co-treated with the compound co-treated with 4-(5-benzo(1,3)dioxol-5-yl-4-pyridin-2-yl-1H-imidazol-2-yl)benzamide] results in increased expression of PRKCH mRNA (PMID 27188386)
- [NOG protein co-treated with p-Chloromercuribenzoic Acid co-treated with the compound co-treated with 4-(5-benzo(1,3)dioxol-5-yl-4-pyridin-2-yl-1H-imidazol-2-yl)benzamide] results in increased expression of PSMA5 mRNA (PMID 27188386)
- [NOG protein co-treated with p-Chloromercuribenzoic Acid co-treated with the compound co-treated with 4-(5-benzo(1,3)dioxol-5-yl-4-pyridin-2-yl-1H-imidazol-2-yl)benzamide] results in increased expression of PSMD11 mRNA (PMID 27188386)
- [NOG protein co-treated with p-Chloromercuribenzoic Acid co-treated with the compound co-treated with 4-(5-benzo(1,3)dioxol-5-yl-4-pyridin-2-yl-1H-imidazol-2-yl)benzamide] results in increased expression of PSME4 mRNA (PMID 27188386)
- [NOG protein co-treated with p-Chloromercuribenzoic Acid co-treated with the compound co-treated with 4-(5-benzo(1,3)dioxol-5-yl-4-pyridin-2-yl-1H-imidazol-2-yl)benzamide] results in increased expression of PSPH mRNA (PMID 27188386)
- [NOG protein co-treated with p-Chloromercuribenzoic Acid co-treated with the compound co-treated with 4-(5-benzo(1,3)dioxol-5-yl-4-pyridin-2-yl-1H-imidazol-2-yl)benzamide] results in increased expression of PVT1 mRNA (PMID 27188386)
- [NOG protein co-treated with p-Chloromercuribenzoic Acid co-treated with the compound co-treated with 4-(5-benzo(1,3)dioxol-5-yl-4-pyridin-2-yl-1H-imidazol-2-yl)benzamide] results in increased expression of PWWP2B mRNA (PMID 27188386)
- [NOG protein co-treated with p-Chloromercuribenzoic Acid co-treated with the compound co-treated with 4-(5-benzo(1,3)dioxol-5-yl-4-pyridin-2-yl-1H-imidazol-2-yl)benzamide] results in increased expression of PXDC1 mRNA (PMID 27188386)
- [NOG protein co-treated with p-Chloromercuribenzoic Acid co-treated with the compound co-treated with 4-(5-benzo(1,3)dioxol-5-yl-4-pyridin-2-yl-1H-imidazol-2-yl)benzamide] results in increased expression of RAB17 mRNA (PMID 27188386)
- [NOG protein co-treated with p-Chloromercuribenzoic Acid co-treated with the compound co-treated with 4-(5-benzo(1,3)dioxol-5-yl-4-pyridin-2-yl-1H-imidazol-2-yl)benzamide] results in increased expression of RAB20 mRNA (PMID 27188386)
- [NOG protein co-treated with p-Chloromercuribenzoic Acid co-treated with the compound co-treated with 4-(5-benzo(1,3)dioxol-5-yl-4-pyridin-2-yl-1H-imidazol-2-yl)benzamide] results in increased expression of RBM11 mRNA (PMID 27188386)
- [NOG protein co-treated with p-Chloromercuribenzoic Acid co-treated with the compound co-treated with 4-(5-benzo(1,3)dioxol-5-yl-4-pyridin-2-yl-1H-imidazol-2-yl)benzamide] results in increased expression of RBM47 mRNA (PMID 27188386)
- [NOG protein co-treated with p-Chloromercuribenzoic Acid co-treated with the compound co-treated with 4-(5-benzo(1,3)dioxol-5-yl-4-pyridin-2-yl-1H-imidazol-2-yl)benzamide] results in increased expression of RDH12 mRNA (PMID 27188386)
- [NOG protein co-treated with p-Chloromercuribenzoic Acid co-treated with the compound co-treated with 4-(5-benzo(1,3)dioxol-5-yl-4-pyridin-2-yl-1H-imidazol-2-yl)benzamide] results in increased expression of REV3L mRNA (PMID 27188386)
- [NOG protein co-treated with p-Chloromercuribenzoic Acid co-treated with the compound co-treated with 4-(5-benzo(1,3)dioxol-5-yl-4-pyridin-2-yl-1H-imidazol-2-yl)benzamide] results in increased expression of RGS7 mRNA (PMID 27188386)
- [NOG protein co-treated with p-Chloromercuribenzoic Acid co-treated with the compound co-treated with 4-(5-benzo(1,3)dioxol-5-yl-4-pyridin-2-yl-1H-imidazol-2-yl)benzamide] results in increased expression of RPRM mRNA (PMID 27188386)
- [NOG protein co-treated with p-Chloromercuribenzoic Acid co-treated with the compound co-treated with 4-(5-benzo(1,3)dioxol-5-yl-4-pyridin-2-yl-1H-imidazol-2-yl)benzamide] results in increased expression of S100A10 mRNA (PMID 27188386)
- [NOG protein co-treated with p-Chloromercuribenzoic Acid co-treated with the compound co-treated with 4-(5-benzo(1,3)dioxol-5-yl-4-pyridin-2-yl-1H-imidazol-2-yl)benzamide] results in increased expression of S100A14 mRNA (PMID 27188386)
- [NOG protein co-treated with p-Chloromercuribenzoic Acid co-treated with the compound co-treated with 4-(5-benzo(1,3)dioxol-5-yl-4-pyridin-2-yl-1H-imidazol-2-yl)benzamide] results in increased expression of SAMD4A mRNA (PMID 27188386)
- [NOG protein co-treated with p-Chloromercuribenzoic Acid co-treated with the compound co-treated with 4-(5-benzo(1,3)dioxol-5-yl-4-pyridin-2-yl-1H-imidazol-2-yl)benzamide] results in increased expression of SARS1 mRNA (PMID 27188386)
- [NOG protein co-treated with p-Chloromercuribenzoic Acid co-treated with the compound co-treated with 4-(5-benzo(1,3)dioxol-5-yl-4-pyridin-2-yl-1H-imidazol-2-yl)benzamide] results in increased expression of SAT1 mRNA (PMID 27188386)
- [NOG protein co-treated with p-Chloromercuribenzoic Acid co-treated with the compound co-treated with 4-(5-benzo(1,3)dioxol-5-yl-4-pyridin-2-yl-1H-imidazol-2-yl)benzamide] results in increased expression of SBF2 mRNA (PMID 27188386)
- [NOG protein co-treated with p-Chloromercuribenzoic Acid co-treated with the compound co-treated with 4-(5-benzo(1,3)dioxol-5-yl-4-pyridin-2-yl-1H-imidazol-2-yl)benzamide] results in increased expression of SCARNA17 mRNA (PMID 27188386)
- [NOG protein co-treated with p-Chloromercuribenzoic Acid co-treated with the compound co-treated with 4-(5-benzo(1,3)dioxol-5-yl-4-pyridin-2-yl-1H-imidazol-2-yl)benzamide] results in increased expression of SCN8A mRNA (PMID 27188386)
- [NOG protein co-treated with p-Chloromercuribenzoic Acid co-treated with the compound co-treated with 4-(5-benzo(1,3)dioxol-5-yl-4-pyridin-2-yl-1H-imidazol-2-yl)benzamide] results in increased expression of SERPINB9 mRNA (PMID 27188386)
- [NOG protein co-treated with p-Chloromercuribenzoic Acid co-treated with the compound co-treated with 4-(5-benzo(1,3)dioxol-5-yl-4-pyridin-2-yl-1H-imidazol-2-yl)benzamide] results in increased expression of SERPINE1 mRNA (PMID 27188386)
- [NOG protein co-treated with p-Chloromercuribenzoic Acid co-treated with the compound co-treated with 4-(5-benzo(1,3)dioxol-5-yl-4-pyridin-2-yl-1H-imidazol-2-yl)benzamide] results in increased expression of SERTAD1 mRNA (PMID 27188386)
- [NOG protein co-treated with p-Chloromercuribenzoic Acid co-treated with the compound co-treated with 4-(5-benzo(1,3)dioxol-5-yl-4-pyridin-2-yl-1H-imidazol-2-yl)benzamide] results in increased expression of SESN2 mRNA (PMID 27188386)
- [NOG protein co-treated with p-Chloromercuribenzoic Acid co-treated with the compound co-treated with 4-(5-benzo(1,3)dioxol-5-yl-4-pyridin-2-yl-1H-imidazol-2-yl)benzamide] results in increased expression of SFN mRNA (PMID 27188386)
- [NOG protein co-treated with p-Chloromercuribenzoic Acid co-treated with the compound co-treated with 4-(5-benzo(1,3)dioxol-5-yl-4-pyridin-2-yl-1H-imidazol-2-yl)benzamide] results in increased expression of SFXN5 mRNA (PMID 27188386)
- [NOG protein co-treated with p-Chloromercuribenzoic Acid co-treated with the compound co-treated with 4-(5-benzo(1,3)dioxol-5-yl-4-pyridin-2-yl-1H-imidazol-2-yl)benzamide] results in increased expression of SGPP2 mRNA (PMID 27188386)
- [NOG protein co-treated with p-Chloromercuribenzoic Acid co-treated with the compound co-treated with 4-(5-benzo(1,3)dioxol-5-yl-4-pyridin-2-yl-1H-imidazol-2-yl)benzamide] results in increased expression of SHC1 mRNA (PMID 27188386)
- [NOG protein co-treated with p-Chloromercuribenzoic Acid co-treated with the compound co-treated with 4-(5-benzo(1,3)dioxol-5-yl-4-pyridin-2-yl-1H-imidazol-2-yl)benzamide] results in increased expression of SHTN1 mRNA (PMID 27188386)
- [NOG protein co-treated with p-Chloromercuribenzoic Acid co-treated with the compound co-treated with 4-(5-benzo(1,3)dioxol-5-yl-4-pyridin-2-yl-1H-imidazol-2-yl)benzamide] results in increased expression of SIX1 mRNA (PMID 27188386)
- [NOG protein co-treated with p-Chloromercuribenzoic Acid co-treated with the compound co-treated with 4-(5-benzo(1,3)dioxol-5-yl-4-pyridin-2-yl-1H-imidazol-2-yl)benzamide] results in increased expression of SLC10A4 mRNA (PMID 27188386)
- [NOG protein co-treated with p-Chloromercuribenzoic Acid co-treated with the compound co-treated with 4-(5-benzo(1,3)dioxol-5-yl-4-pyridin-2-yl-1H-imidazol-2-yl)benzamide] results in increased expression of SLC13A4 mRNA (PMID 27188386)
- [NOG protein co-treated with p-Chloromercuribenzoic Acid co-treated with the compound co-treated with 4-(5-benzo(1,3)dioxol-5-yl-4-pyridin-2-yl-1H-imidazol-2-yl)benzamide] results in increased expression of SLC22A15 mRNA (PMID 27188386)
- [NOG protein co-treated with p-Chloromercuribenzoic Acid co-treated with the compound co-treated with 4-(5-benzo(1,3)dioxol-5-yl-4-pyridin-2-yl-1H-imidazol-2-yl)benzamide] results in increased expression of SLC27A2 mRNA (PMID 27188386)
- [NOG protein co-treated with p-Chloromercuribenzoic Acid co-treated with the compound co-treated with 4-(5-benzo(1,3)dioxol-5-yl-4-pyridin-2-yl-1H-imidazol-2-yl)benzamide] results in increased expression of SLC2A3 mRNA (PMID 27188386)
- [NOG protein co-treated with p-Chloromercuribenzoic Acid co-treated with the compound co-treated with 4-(5-benzo(1,3)dioxol-5-yl-4-pyridin-2-yl-1H-imidazol-2-yl)benzamide] results in increased expression of SLC30A1 mRNA (PMID 27188386)
- [NOG protein co-treated with p-Chloromercuribenzoic Acid co-treated with the compound co-treated with 4-(5-benzo(1,3)dioxol-5-yl-4-pyridin-2-yl-1H-imidazol-2-yl)benzamide] results in increased expression of SLC30A2 mRNA (PMID 27188386)
- [NOG protein co-treated with p-Chloromercuribenzoic Acid co-treated with the compound co-treated with 4-(5-benzo(1,3)dioxol-5-yl-4-pyridin-2-yl-1H-imidazol-2-yl)benzamide] results in increased expression of SLC35G2 mRNA (PMID 27188386)
- [NOG protein co-treated with p-Chloromercuribenzoic Acid co-treated with the compound co-treated with 4-(5-benzo(1,3)dioxol-5-yl-4-pyridin-2-yl-1H-imidazol-2-yl)benzamide] results in increased expression of SLC38A6 mRNA (PMID 27188386)
- [NOG protein co-treated with p-Chloromercuribenzoic Acid co-treated with the compound co-treated with 4-(5-benzo(1,3)dioxol-5-yl-4-pyridin-2-yl-1H-imidazol-2-yl)benzamide] results in increased expression of SLC3A2 mRNA (PMID 27188386)
- [NOG protein co-treated with p-Chloromercuribenzoic Acid co-treated with the compound co-treated with 4-(5-benzo(1,3)dioxol-5-yl-4-pyridin-2-yl-1H-imidazol-2-yl)benzamide] results in increased expression of SLC40A1 mRNA (PMID 27188386)
- [NOG protein co-treated with p-Chloromercuribenzoic Acid co-treated with the compound co-treated with 4-(5-benzo(1,3)dioxol-5-yl-4-pyridin-2-yl-1H-imidazol-2-yl)benzamide] results in increased expression of SLC6A16 mRNA (PMID 27188386)
- [NOG protein co-treated with p-Chloromercuribenzoic Acid co-treated with the compound co-treated with 4-(5-benzo(1,3)dioxol-5-yl-4-pyridin-2-yl-1H-imidazol-2-yl)benzamide] results in increased expression of SLC7A11 mRNA (PMID 27188386)
- [NOG protein co-treated with p-Chloromercuribenzoic Acid co-treated with the compound co-treated with 4-(5-benzo(1,3)dioxol-5-yl-4-pyridin-2-yl-1H-imidazol-2-yl)benzamide] results in increased expression of SLC7A5 mRNA (PMID 27188386)
- [NOG protein co-treated with p-Chloromercuribenzoic Acid co-treated with the compound co-treated with 4-(5-benzo(1,3)dioxol-5-yl-4-pyridin-2-yl-1H-imidazol-2-yl)benzamide] results in increased expression of SLCO4C1 mRNA (PMID 27188386)
- [NOG protein co-treated with p-Chloromercuribenzoic Acid co-treated with the compound co-treated with 4-(5-benzo(1,3)dioxol-5-yl-4-pyridin-2-yl-1H-imidazol-2-yl)benzamide] results in increased expression of SLIT2 mRNA (PMID 27188386)
- [NOG protein co-treated with p-Chloromercuribenzoic Acid co-treated with the compound co-treated with 4-(5-benzo(1,3)dioxol-5-yl-4-pyridin-2-yl-1H-imidazol-2-yl)benzamide] results in increased expression of SMARCA2 mRNA (PMID 27188386)
- [NOG protein co-treated with p-Chloromercuribenzoic Acid co-treated with the compound co-treated with 4-(5-benzo(1,3)dioxol-5-yl-4-pyridin-2-yl-1H-imidazol-2-yl)benzamide] results in increased expression of SOST mRNA (PMID 27188386)
- [NOG protein co-treated with p-Chloromercuribenzoic Acid co-treated with the compound co-treated with 4-(5-benzo(1,3)dioxol-5-yl-4-pyridin-2-yl-1H-imidazol-2-yl)benzamide] results in increased expression of SP6 mRNA (PMID 27188386)
- [NOG protein co-treated with p-Chloromercuribenzoic Acid co-treated with the compound co-treated with 4-(5-benzo(1,3)dioxol-5-yl-4-pyridin-2-yl-1H-imidazol-2-yl)benzamide] results in increased expression of SPP1 mRNA (PMID 27188386)
- [NOG protein co-treated with p-Chloromercuribenzoic Acid co-treated with the compound co-treated with 4-(5-benzo(1,3)dioxol-5-yl-4-pyridin-2-yl-1H-imidazol-2-yl)benzamide] results in increased expression of SQSTM1 mRNA (PMID 27188386)
- [NOG protein co-treated with p-Chloromercuribenzoic Acid co-treated with the compound co-treated with 4-(5-benzo(1,3)dioxol-5-yl-4-pyridin-2-yl-1H-imidazol-2-yl)benzamide] results in increased expression of SRXN1 mRNA (PMID 27188386)
- [NOG protein co-treated with p-Chloromercuribenzoic Acid co-treated with the compound co-treated with 4-(5-benzo(1,3)dioxol-5-yl-4-pyridin-2-yl-1H-imidazol-2-yl)benzamide] results in increased expression of SST mRNA (PMID 27188386)
- [NOG protein co-treated with p-Chloromercuribenzoic Acid co-treated with the compound co-treated with 4-(5-benzo(1,3)dioxol-5-yl-4-pyridin-2-yl-1H-imidazol-2-yl)benzamide] results in increased expression of STC2 mRNA (PMID 27188386)
- [NOG protein co-treated with p-Chloromercuribenzoic Acid co-treated with the compound co-treated with 4-(5-benzo(1,3)dioxol-5-yl-4-pyridin-2-yl-1H-imidazol-2-yl)benzamide] results in increased expression of STEAP1B mRNA (PMID 27188386)
- [NOG protein co-treated with p-Chloromercuribenzoic Acid co-treated with the compound co-treated with 4-(5-benzo(1,3)dioxol-5-yl-4-pyridin-2-yl-1H-imidazol-2-yl)benzamide] results in increased expression of STEAP1 mRNA (PMID 27188386)

Compound: dorsomorphin (MeSH C516138)
